Signaling pathway alterations in Kupffer cells after alcohol and/or burn injury
Alcohol Modulation of the Post Burn Hepatic Response. Michael M Chen, et al. J Burn Care Res. ;38(1):e144-e157. PMC4757520, Figure 2

Potential signaling pathway alterations in Kupffer cells after alcohol and/or burn injury. activator protein-1 (AP-1), alpha-2a adrenoceptor (α2A-AR), cluster of differentiation 14 (CD14), inhibitor of kappa B (IκB), interleukin-1 receptor-associated kinase (IRAK), interleukin-6 (IL-6), endoplasmic reticulum (ER), lipopolysaccharide (LPS), LPS binding protein (LBP), nicotinamide adenine dinucleotide phosphate-oxidase (NADPH oxidase), nuclear factor kappa B (NF-κB), Toll-like Receptor 4 (TLR4), tumor necrosis factor (TNF). Numbers in figure 2 denote associated references. *Chen et al, in preparation

Possible Homo sapiens genes, matched automatically to the figure's text: LBP, CD14, TLR4, IRAK4, TNF
